A biosynthetic gene cluster
Organism: Sandaracinus sp. MSr10575 (NCBI taxon 2024858)
Biosynthetic class: NRPS, Type I; PKS, Trans-AT type I
Locus: MW053453.1, positions 43000-89000. Evidence linking the locus to the compound: Heterologous expression
Annotation: completeness complete, quality questionable.

Genes, in cluster order
- MSR10575_88360 (QRN75749.1; 242 aa, + strand): Oxidoreductase FAD/NAD(P)-binding domain protein. predicted role: other
- MSR10575_88370 (QRN75750.1; 346 aa, + strand): 3-Aminoalanin synthase. predicted role: biosynthetic, additional; domains PALP
- MSR10575_88380 (QRN75751.1; 282 aa, + strand): Acyltransferase/malonyl CoA-acyl carrier protein transacylase. predicted role: biosynthetic; domain order PKS_AT
- MSR10575_88390 (QRN75752.1; 247 aa, + strand): Enoyl-CoA hydratase/isomerase. predicted role: biosynthetic, additional; domain order ECH
- MSR10575_88400 (QRN75753.1; 3587 aa, + strand): Polyketide synthase. predicted role: biosynthetic; domain order PKS_KS(Trans-AT-KS) - ACP - PKS_PP - PKS_KS(Trans-AT-KS) - PP-binding - PKS_KS(Trans-AT-KS) - Trans-AT_docking - PKS_KR - PKS_PP - PKS_KS(Trans-AT-KS)
- MSR10575_88410 (QRN75754.1; 3552 aa, + strand): Polyketide synthase. predicted role: biosynthetic; domain order PKS_DH2 - ACP - PKS_KR - PKS_KS(Trans-AT-KS) - Trans-AT_docking - PP-binding - Condensation_LCL - AMP-binding - nMT - AMP-binding - PCP - Epimerization - TIGR01720
- MSR10575_88420 (QRN75755.1; 2121 aa, + strand): Amino acid adenylation domain protein. predicted role: biosynthetic; domain order Condensation_DCL - AMP-binding - PCP - Condensation_LCL - AMP-binding - PCP
- MSR10575_88430 (QRN75756.1; 1462 aa, + strand): Short-chain dehydrogenase/reductase SDR. predicted role: biosynthetic; domain order PKS_KS(Hybrid-KS) - cMT - PCP - Thioesterase
- MSR10575_88440 (QRN75757.1; 583 aa, + strand): halogenase. predicted role: biosynthetic, additional; domains Trp_halogenase
- MSR10575_88450 (QRN75758.1; 350 aa, + strand): Pyridoxal-phosphate dependent enzyme family. predicted role: biosynthetic, additional
- acpP (MSR10575_88460, QRN75759.1; 94 aa, + strand): Acyl carrier protein. predicted role: biosynthetic, additional; domain order PP-binding
- MSR10575_88470 (QRN75760.1; 440 aa, + strand): Beta-ketoacyl-ACP synthase. predicted role: biosynthetic, additional; domain order PKS_KS(Iterative-KS)
- MSR10575_88480 (QRN75761.1; 411 aa, + strand): hydroxymethylglutaryl-CoA synthase. predicted role: biosynthetic, additional
- MSR10575_88490 (QRN75762.1; 247 aa, + strand): Enoyl-CoA hydratase/isomerase. predicted role: biosynthetic, additional; domain order ECH
- MSR10575_88500 (QRN75763.1; 262 aa, + strand): Thioesterase. predicted role: biosynthetic, additional; domain order Thioesterase
- MSR10575_88510 (QRN75764.1; 415 aa, + strand): FAD binding monooxygenase. predicted role: biosynthetic, additional

Assembly line
Modules named Unk have no recorded position, so they may be out of order or listed twice.
Module Unk01 on MSR10575_88410 (NRPS type1): adenylation selecting 2,3-diaminopropionic acid [Structure-based inference; Sequence-based prediction]
Module Unk02 on MSR10575_88420 (NRPS type1): adenylation selecting valine [Structure-based inference [PMID 33534143]]
Module Unk03 on MSR10575_88420 (NRPS type1): adenylation selecting leucine [Structure-based inference [PMID 33534143]]

References: doi:10.1002/anie.202014671, PMID 33534143

This cluster makes sandarazol A, sandarazol C, sandarazol E, sandarazol G and 10 more (MIBiG BGC0002114).

Compounds
- sandarazol A: C30H46N4O7, 575.3400 Da; moieties N,N dimethyl diaminopropionic acid; SMILES CC(C)=CC(=O)[C@@H]1O[C@@H]1/C=C/CC(=O)N[C@H](CN(C)C)C(=O)N[C@H](C(=O)N1C(=O)C(C)=C(O)[C@@H]1CC(C)C)C(C)C; bioactivity: antibacterial; structure evidence: NMR [doi:10.1002/anie.202014671]; database ids npatlas:NPA033243
- sandarazol C: SMILES CC(C)=CC(=O)[C@@H]1O[C@@H]1/C=C/CC(=O)N[C@H](CN(C)C)C(=O)N[C@H](C(=O)N[C@@H](CC(C)C)C(=O)C(C)Cl)C(C)C; structure evidence: NMR [doi:10.1002/anie.202014671]; database ids npatlas:NPA033248
- sandarazol E: SMILES CC(C)=CC(=O)/C=C/C=C/CC(=O)N[C@H](CN(C)C)C(=O)N[C@H](C(=O)N1C(=O)C(C)=C(O)[C@@H]1CC(C)C)C(C)C; structure evidence: NMR [doi:10.1002/anie.202014671]; database ids npatlas:NPA033245
- sandarazol G: SMILES CC1=C(O)[C@H](CC(C)C)N(C(=O)[C@@H](NC(=O)[C@@H](CN(C)C)NC(=O)C/C=C/CCC(=O)CC(C)C)C(C)C)C1=O; structure evidence: NMR [doi:10.1002/anie.202014671]; database ids npatlas:NPA033247
- sandarazol B: SMILES CC1=C(O)[C@H](CC(C)C)N(C(=O)[C@@H](NC(=O)[C@@H](CN(C)C)NC(=O)C/C=C/[C@H]2O[C@H]2C(=O)CC(C)C)C(C)C)C1=O; structure evidence: NMR [doi:10.1002/anie.202014671]; database ids npatlas:NPA033244
- sandarazol D: SMILES CC(C)CC(=O)[C@@H]1O[C@@H]1/C=C/CC(=O)N[C@H](CN(C)C)C(=O)N[C@H](C(=O)N[C@@H](CC(C)C)C(=O)C(C)Cl)C(C)C; structure evidence: NMR [doi:10.1002/anie.202014671]; database ids npatlas:NPA033249
- sandarazol F: SMILES CC(C)=CC(=O)CC/C=C/CC(=O)N[C@H](CN(C)C)C(=O)N[C@H](C(=O)N1C(=O)C(C)=C(O)[C@@H]1CC(C)C)C(C)C; structure evidence: NMR [doi:10.1002/anie.202014671]; database ids npatlas:NPA033246
- Sandarazol A: structure evidence: NMR [doi:10.1002/anie.202014671]
- Sandarazol B: structure evidence: NMR [doi:10.1002/anie.202014671]
- Sandarazol E: structure evidence: NMR [doi:10.1002/anie.202014671]
- Sandarazol F: structure evidence: NMR [doi:10.1002/anie.202014671]
- Sandarazol G: structure evidence: NMR [doi:10.1002/anie.202014671]
- Sandarazol C: structure evidence: NMR [doi:10.1002/anie.202014671]
- Sandarazol D: structure evidence: NMR [doi:10.1002/anie.202014671]